Reaction: H2O + Carbobenzoxy-Gly-Gly-Val <-> Valine + Carbobenzoxy-Gly-Gly (SABIO-RK)
MetaNetX Reaction: MNXR130652

Bos taurus: carboxypeptidase A (EC 3.4.17.1).
  H2O + Carbobenzoxy-Gly-Gly-Val => Carbobenzoxy-Gly-Gly + Valine; rate law Michaelis-Menten; pH 7.5, 25 °C; Km(Carbobenzoxy-Gly-Gly-Val) 0.00372 ± 0.00039 M, kcat 19.5 ± 2 s^-1, kcat/Km(Carbobenzoxy-Gly-Gly-Val) 5.2 M^-1 s^-1
Helicoverpa armigera: carboxypeptidase A (EC 3.4.17.1).
  H2O + Carbobenzoxy-Gly-Gly-Val => Carbobenzoxy-Gly-Gly + Valine; rate law Michaelis-Menten; recombinant; pH 8, 25 °C; kcat/Km(Carbobenzoxy-Gly-Gly-Val) 172 M^-1 s^-1, kcat 0.3 ± 0.013 s^-1, Km(Carbobenzoxy-Gly-Gly-Val) 0.001748 ± 0.000321 M
Also curated for: Bos taurus EC 3.4.17.1 carboxypeptidase A (PMID 9450539); Helicoverpa armigera EC 3.4.17.1 carboxypeptidase A (PMID 12846836).